Ubiquitin E3 ligase (WSB1, TCEB1, TCEB2, CUL5, RBX1)

Organism: Homo sapiens

Subunits
Cullin-5 (CUL5, UniProt Q93034). Core component of multiple SCF-like ECS (Elongin-Cullin 2/5-SOCS-box protein) E3 ubiquitin-protein ligase complexes, which mediate the ubiquitination and subsequent proteasomal degradation of target proteins. As a scaffold protein may contribute to catalysis through positioning of the substrate and the ubiquitin- conjugating enzyme. The functional specificity of the E3 ubiquitin-protein ligase complex depends on the variable substrate recognition component. ECS(SOCS1) seems to direct ubiquitination of JAk2. Seems to be involved poteosomal degradation of p53/TP53 stimulated by adenovirus E1B-55 kDa protein. May form a cell surface vasopressin receptor
E3 ubiquitin-protein ligase RBX1 (RBX1, UniProt P62877), EC 6.3.2.-. E3 ubiquitin ligase component of multiple cullin-RING-based E3 ubiquitin-protein ligase complexes which mediate the ubiquitination and subsequent proteasomal degradation of target proteins, including proteins involved in cell cycle progression, signal transduction, transcription and transcription-coupled nucleotide excision repair. The functional specificity of the E3 ubiquitin-protein ligase complexes depends on the variable substrate recognition components. As a component of the CSA complex promotes the ubiquitination of ERCC6 resulting in proteasomal degradation. Through the RING-type zinc finger, seems to recruit the E2 ubiquitination enzyme, like CDC34, to the complex and brings it into close proximity to the substrate. Probably also stimulates CDC34 autoubiquitination. May be required for histone H3 and histone H4 ubiquitination in response to ultraviolet and for subsequent DNA repair. Promotes the neddylation of CUL1, CUL2, CUL4 and CUL4 via its interaction with UBE2M. Involved in the ubiquitination of KEAP1, ENC1 and KLHL41. In concert with ATF2 and CUL3, promotes degradation of KAT5 thereby attenuating its ability to acetylate and activate ATM.
Transcription elongation factor B polypeptide 1 (TCEB1, UniProt Q15369). SIII, also known as elongin, is a general transcription elongation factor that increases the RNA polymerase II transcription elongation past template-encoded arresting sites. Subunit A is transcriptionally active and its transcription activity is strongly enhanced by binding to the dimeric complex of the SIII regulatory subunits B and C (elongin BC complex).
Transcription elongation factor B polypeptide 2 (TCEB2, UniProt Q15370). SIII, also known as elongin, is a general transcription elongation factor that increases the RNA polymerase II transcription elongation past template-encoded arresting sites. Subunit A is transcriptionally active and its transcription activity is strongly enhanced by binding to the dimeric complex of the SIII regulatory subunits B and C (elongin BC complex).
WD repeat and SOCS box-containing protein 1 (WSB1, UniProt Q9Y6I7). Probable substrate-recognition component of a SCF-like ECS (Elongin-Cullin-SOCS-box protein) E3 ubiquitin ligase complex which mediates the ubiquitination and subsequent proteasomal degradation of target proteins. Recognizes type II iodothyronine deiodinase/DIO2. Confers constitutive instability to HIPK2 through proteasomal degradation.